Reaction: 1,2-Diacyl-sn-glycerol (1-(9Z)-octadecenoyl,2-(11Z)-octadecenoyl, 18:1(9Z)/18:1(11Z)) (MNXM145573) + phosphate (MNXM9) = 1-(9Z)-octadecenoyl,2-(11Z)-octadecenoyl-sn-glycerol 3-phosphate (MNXM145697) + H2O (WATER)
Not balanced or not checked.

The same reaction in each source database:
- BiGG: Phosphate + 1,2-Diacyl-sn-glycerol (1-(9Z)-octadecenoyl,2-(11Z)-octadecenoyl, 18:1(9Z)/18:1(11Z)) = H2O H2O + 1-(9Z)-octadecenoyl,2-(11Z)-octadecenoyl-sn-glycerol 3-phosphate
- BiGG: 1,2-Diacyl-sn-glycerol (1-(9Z)-octadecenoyl,2-(11Z)-octadecenoyl, 18:1(9Z)/18:1(11Z)) + Phosphate = H2O H2O + 1-(9Z)-octadecenoyl,2-(11Z)-octadecenoyl-sn-glycerol 3-phosphate
- ModelSEED: H2O + 1-(9Z)-octadecenoyl,2-(11Z)-octadecenoyl-sn-glycerol 3-phosphate = Phosphate + 1,2-Diacyl-sn-glycerol (1-(9Z)-octadecenoyl,2-(11Z)-octadecenoyl, 18:1(9Z)/18:1(11Z))

Names: Phosphatidate phosphatase (18:1(9Z)/18:1(11Z)); Phosphatidate phosphatase (18:1(9Z)/18:1(11Z)), chloroplast; phosphatidate phosphatase (18:1(9Z)/18:1(11Z)); R_PAPA1819Z18111Z; phosphatidate phosphatase (18:1(9Z)/18:1(11Z)), chloroplast; R_PAPA1819Z18111Zh

Source identifiers: BiGG PAPA1819Z18111Z, BiGG PAPA1819Z18111Zh, ModelSEED rxn35007, ModelSEED rxn35008
MetaNetX MNXR102361
